# (+)-Methallenestrilphenol
KEGG compound C14888
Also called: (+)-3-(6-Hydroxy-2-naphthyl)-2,2-dimethylpentanoic acid; (+)-beta-Ethyl-6-hydroxy-alpha,alpha-dimethyl-2-naphthalenepropanoic acid

Properties
Formula: C17H20O3
Exact mass: 272.1412
Mol weight: 272.3389

Cross-references
PubChem: 17395886
ChEBI: 79415
NIKKAJI: J1.707.866F
